Reaction: H2O + 4-Fluorophenyl phosphate <-> Phosphate + p-Fluorophenol (SABIO-RK)

Bos taurus: protein-tyrosine-phosphatase (EC 3.1.3.48), ACP1 (P11064). Source: Kinetic and Site-directed Mutagenesis Studies of the Cysteine Residues of Bovine Low Molecular Weight Phosphotyrosyl Protein Phosphatase (PMID 8132604).
  - 4-Fluorophenyl phosphate + H2O => p-Fluorophenol + Phosphate; kcat 10 s^-1, Km(4-Fluorophenyl phosphate) 0.00572 M, kcat/Km(4-Fluorophenyl phosphate) 1740 M^-1 s^-1